MetaCyc pathway: hesperitin glycoside biosynthesis

5 reactions in ModelSEED biochemistry, ordered through shared intermediates.

1. rxn24424 | RXN-7754.c | S-Adenosyl-L-methionine + Eriodictyol <=> S-Adenosyl-homocysteine + H+ + Hesperetin
2. rxn24425 | RXN-7755.c | Hesperetin + UDP-GLUCOSE => UDP + H+ + hesperitin-7-O-beta-D-glucoside | EC 2.4.1.185; dG'0 -19.0 +/- 0.4 kcal/mol (eQuilibrator)
3. rxn24427 | flavanone 7-O-glucoside 2''-O-beta-L-rhamnosyltransferase | UDP-L-rhamnose + hesperitin-7-O-beta-D-glucoside <=> UDP + H+ + Ciratin | EC 2.4.1.236; dG'0 -3.6 +/- 0.5 kcal/mol (eQuilibrator)
4. rxn24428 | RXN-7760.c | UDP-L-rhamnose + hesperitin-7-O-beta-D-glucoside <=> UDP + H+ + Neohesperidin | EC 2.4.1.-; dG'0 -2.1 +/- 0.5 kcal/mol (eQuilibrator)
5. rxn37292 | RXN-7755.c.metaexp.CPD-12575 | UDP-glucose + Hesperetin => UDP + H+ + hesperitin-7-O-beta-D-glucoside | EC 2.4.1.185; dG'0 -18.3 +/- 0.5 kcal/mol (eQuilibrator)

Classes: Flavanone Biosynthesis; Flavonoid Biosynthesis; Phenylpropanoid Derivative Biosynthesis; Secondary Metabolite Biosynthesis